Ca9 (MGI:MGI:2447188)
Organism: Mus musculus
Type: Gene Ontology causal activity model

Annotated activities:
- Ca9 acts causally upstream of or within morphogenesis of an epithelium [mutant phenotype: PMID 16217040]
- Ca9 acts causally upstream of or within secretion [mutant phenotype: PMID 16217040]